# protoporphyrinogen IX:quinone oxidoreductase
KEGG reaction R09489

Equation
Protoporphyrinogen IX + 3 Quinone <=> Protoporphyrin + 3 Hydroquinone

Compounds
Protoporphyrinogen IX (C01079, C34H40N4O4)
Protoporphyrin (C02191, C34H34N4O4)
Quinone (C15602)
Hydroquinone (C15603)

Substrate-product pairs
Protoporphyrinogen IX / Protoporphyrin (RC00885)

Pathways
Porphyrin metabolism (map00860)
Metabolic pathways (map01100)
Biosynthesis of secondary metabolites (map01110)
Biosynthesis of cofactors (map01240)

Modules
Heme biosynthesis, plants and bacteria, glutamate => heme (M00121)

Enzymes
protoporphyrinogen IX dehydrogenase (quinone) (EC 1.3.5.3)

Orthologs
menaquinone-dependent protoporphyrinogen oxidase (hemG, K00230): E. coli hemG
